Kdm1b (MGI:MGI:2145261)
GO-CAM causal activity model. Organism: Mus musculus.

Annotated activities:
- Kdm1b has FAD-dependent H3K4me/H3K4me3 demethylase activity [direct assay: PMID 19727073]
- Kdm1b has flavin adenine dinucleotide binding [direct assay: PMID 19407342]
- Kdm1b acts causally upstream of or within epigenetic programing of female pronucleus (occurs in oocyte) [mutant phenotype: PMID 19727073]
- Kdm1b acts causally upstream of or within genomic imprinting [mutant phenotype: PMID 19727073]
- Kdm1b has zinc ion binding [direct assay: PMID 19407342]
Other statements:
- Kdm1b (located in nucleus) [direct assay: PMID 19727073]